Curated chemical-gene interactions, Comparative Toxicogenomics Database
Organism: organism not stated

Effects on cell and tissue processes:
- the compound inhibits the reaction [Iron results in increased membrane lipid catabolic process], in Brain (PMID 8047557)
- the compound results in decreased membrane lipid catabolic process, in Endothelial Cells, Cells, Cultured (PMID 8047557)

Compound: SB 209995 (MeSH C088570)
